Unpuzzling COVID-19: tissue-related signaling pathways associated with SARS-CoV-2 infection and transmission
Unpuzzling COVID-19: tissue-related signaling pathways associated with SARS-CoV-2 infection and transmission. Daniella S. Battagello, et al. Clin Sci (Lond). 2020 Aug;134(16):2137-2160. PMC7443512, F5

(1) Commercially available angiotensin-II receptor antagonists, such as losartan and derivates, could act by mitigating the deleterious effects of AT1R activation in COVID-19 []. Activation of such signaling cascade results in RAS up-regulation and leads to pro-inflammatory and pro-fibrotic effects in infected tissues []. (2) Blockage of RAS can prevent tissue damage in COVID-19 patients []. (3) The use of ACE inhibitors may also contribute to decrease of the response of RAS system []. (4) Inhibitors of serine protease such as TMPRSS2 may prevent the cleavage of S1 and S2 domains in the viral spike (S) protein, decreasing the ability of SARS-CoV-2 to infect cells []. Interleukin-6 (IL-6) is one of the major cytokines involved in COVID-19 progression, which leads to CRS and tissue damage due to severe inflammation []. The use of commercially available molecules, such as the monoclonal antibody against the IL-6 receptor, (5) Tocilizumab [] and (6) Baricitinib [,], an inhibitor of the JAK/STAT pathway, can halt inflammation and mitigate deleterious effects related to IL-6. (7) Upon viral entry and denudation, viral RNA is released and translated into immature precursor proteins by the host ribosome machinery. These precursor proteins are processed by viral proteases and then form the mature replication complex RNA-dependent RNA polymerase (RdRp), which enables viral RNA replication. Part of the expanded RNA is translated into structural proteins, such as envelope, spike and nucleocapsid that will form and release novel virions [,]. The specific RdRp mediated RNA replication can be inhibited by selective drugs, such as Remdesivir [] and Favipiravir [], rendering the virus unable to propagate and, consequently, halting the infection.

Candidate Homo sapiens genes, from OCR of the figure and alias matching: ACE, ACE2, TMPRSS2
